Relations of Homo sapiens A2MP1 in Comparative Toxicogenomics Database, through Pathway Commons

A2MP1 is affected by 17beta-estradiol [PMID 18692832]; sodium arsenite [PMID 34032870].